Organism: Homo sapiens
Source: CellTypist, cell type

Members (30):
1. ASPM, CD19, CD3D, CLEC10A, CMAHP, CTAG2, GNLY, GPIHBP1, GPR25, IGKC, IL22, KIAA0087, MKI67, MMP12, NDUFV1-DT, OR2A25, PCLAF, RPS4Y2, S100A9, SOX17, SYCP1, SYN3, TCL1B, TOP2A, TPSG1, TRAV24, TRBV10-1, TRBV10-2, TRDC, XCR1

Category: Cycling cells